Death Receptor Signaling pathway is illustrating inhibition of apoptosis in monocytes infected with Mtb
Infection of Monocytes From Tuberculosis Patients With Two Virulent Clinical Isolates of Mycobacterium tuberculosis Induces Alterations in Myeloid Effector Functions. Lelia Lavalett, et al. Front Cell Infect Microbiol. 2020;10:163. PMC7190864, F5

Death Receptor Signaling pathway is illustrating inhibition of apoptosis in monocytes infected with Mtb. The canonical pathway indicates the down-regulated genes (green) and up-regulated genes (Red) in monocytes infected with Mtb. The uncolored nodes are the genes inferred by IPA from their knowledge base. The intensity of color corresponds to an increase in fold change levels. The network was generated with IPA (Fisher test, P = 0.05). HSP27 (HSPB1), DR6 (TNFRSF21), XIAP (BIRC3), FLIP (CFLAR), NF-κB (NFKB1), IKB (NFKBIA).

Candidate Homo sapiens genes, from OCR of the figure and alias matching: FAS, FADD, DAXX, TRAF2, TRADD, BID, XIAP, DIABLO, CYCS, HTRA2, ARHGDIB, LMNA
